# carboxypeptidase A
EC 3.4.17.1
Class: Hydrolases > Acting on peptide bonds (peptidases) > Metallocarboxypeptidases
Also called: carboxypolypeptidase; pancreatic carboxypeptidase A; tissue carboxypeptidase A

## Reaction
  Release of a C-terminal amino acid, but little or no action with -Asp, -Glu, -Arg, -Lys or -Pro

## Comment
  A zinc enzyme formed from procarboxypeptidase A. Isolated from cattle, pig and dogfish pancreas, and other sources including mast cells [3] and skeletal muscle [4]. Type example of peptidase family M14.

## Orthologs
  carboxypeptidase A5 (CPA5, K08781): human CPA5
  carboxypeptidase A1 (CPA1, K08779): human CPA1
  carboxypeptidase A6 (CPA6, K08782): human CPA6
  carboxypeptidase A3 (CPA3, K08780): human CPA3

## History
  EC 3.4.17.1 created 1961 as EC 3.4.2.1, transferred 1972 to EC 3.4.12.2, transferred 1978 to EC 3.4.17.1

## References
  Petra PH. Bovine procarboxypeptidase and carboxypeptidase A. Methods Enzymol 19:460-503 (1970)
  Reeck GR et al. Isolation and characterization of carboxypeptidases A and B from activated pancreatic juice. Biochemistry 10:4690-8 (1971) PMID:5140186
  Everitt MT and Neurath H. Rat peritoneal mast cell carboxypeptidase: localization, purification, and enzymatic properties. FEBS Lett 110:292-6 (1980) PMID:7371832
  Bodwell JE and Meyer WL. Purification and characterization of carboxypeptidase A from rat skeletal muscle. Biochemistry 20:2767-77 (1981) PMID:7018567
